# IclR family transcriptional regulator, arginine deiminase pathway regulator
KEGG ortholog K21827
Symbol: arcR

Functional classification
- KEGG Orthology (KO) > Brite Hierarchies > Protein families: genetic information processing > Transcription factors
- Transcription factors > Prokaryotic type > Helix-turn-helix > IclR family

Cross-references
- COG: COG1414

References
- Ruepp A and Soppa J. Fermentative arginine degradation in Halobacterium salinarium (formerly Halobacterium halobium): genes, gene products, and transcripts of the arcRACB gene cluster. J Bacteriol 178:4942-7 (1996) PMID:8759859
